Curated chemical-gene interactions, Comparative Toxicogenomics Database
Organism: Rattus norvegicus

Effects on cell and tissue processes:
- [the compound results in increased abundance of chromium hexavalent ion] which results in increased positive regulation of double-strand break repair via homologous recombination, in Lung (PMID 38867691)

Compound: zinc chromate (MeSH C023616)
